A lipid-related gene of Macaca mulatta (LIPID MAPS Proteome Database).

GO component: integral component of membrane (IEA)
Domains: Myelin proteolipid protein PLP; Myelin proteolipid protein PLP, conserved site

The entry described above is PLP1, proteolipid protein 1 (Macaca mulatta).